MNXR202585: reaction in the MetaNetX namespace

Reaction: cyclopentylamine (MNXM1132289) + NADP(+) (MNXM5) + H2O (WATER) = cyclopentanone (MNXM1658) + H(+) (MNXM1) + NH4(+) (MNXM729302) + NADPH (MNXM738702)
Mass and charge balanced.
Compounds:
- cyclopentylamine (MNXM1132289; chebi:195511), C5H12N, charge 1, SMILES [NH3+]C1CCCC1
- NADP(+) (MNXM5; chebi:58349), C21H25N7O17P3, charge -3, SMILES NC(=O)C1=CC=C[N+]([C@@H]2O[C@H](COP(=O)([O-])OP(=O)([O-])OC[C@H]3O[C@@H](N4C=NC5=C4N=CN=C5N)[C@H](OP(=O)([O-])[O-])[C@@H]3O)[C@@H](O)[C@H]2O)=C1
- H2O (WATER; mnx:WATER), H2O, charge 0, SMILES [H]O[H]
- cyclopentanone (MNXM1658; chebi:16486), C5H8O, charge 0, SMILES O=C1CCCC1
- H(+) (MNXM1; mnx:PROTON), H, charge 1, SMILES [H+]
- NH4(+) (MNXM729302; chebi:28938), H4N, charge 1, SMILES [H][N+]([H])([H])[H]
- NADPH (MNXM738702; chebi:57783), C21H26N7O17P3, charge -4, SMILES NC(=O)C1=CN([C@@H]2O[C@H](COP(=O)([O-])OP(=O)([O-])OC[C@H]3O[C@@H](N4C=NC5=C4N=CN=C5N)[C@H](OP(=O)([O-])[O-])[C@@H]3O)[C@@H](O)[C@H]2O)C=CC1

The same reaction in each source database:
- Rhea 77055: cyclopentylamine + NADP(+) + H2O = cyclopentanone + NH4(+) + NADPH + H(+)
